Cofactor metabolism in Mus musculus (Mouse)

Class: Cofactor metabolism

Member: Nicotinamide N-methyltransferase, gene Nnmt, UniProt O55239, EC 2.1.1.1
  nicotinamide + S-adenosyl-L-methionine => 1-methylnicotinamide + S-adenosyl-L-homocysteine [RHEA:23884] PMID:26168293, PMID:29483571
  Regulation: Inhibited by 6-methoxynicotinamide (JBSNF-000088).
  Location: Cytoplasm
  Function: Catalyzes the N-methylation of nicotinamide using the universal methyl donor S-adenosyl-L-methionine to form N1-methylnicotinamide and S-adenosyl-L-homocysteine, a predominant nicotinamide/vitamin B3 clearance pathway (PubMed:26168293, PubMed:29483571). Plays a central role in regulating cellular methylation potential, by consuming S-adenosyl-L-methionine and limiting its availability for other methyltransferases (By similarity). Actively mediates genome-wide epigenetic and transcriptional changes through hypomethylation of repressive chromatin marks, such as H3K27me3. In a developmental context, contributes to low levels of the repressive histone marks that characterize pluripotent embryonic stem cell pre-implantation state (By similarity). Acts as a metabolic regulator primarily on white adipose tissue energy expenditure as well as hepatic gluconeogenesis and cholesterol biosynthesis (PubMed:24717514, PubMed:26168293). In white adipocytes, regulates polyamine flux by consuming S-adenosyl-L-methionine which provides for propylamine group in polyamine biosynthesis, whereas by consuming nicotinamide controls NAD(+) levels through the salvage pathway (PubMed:24717514). Via its product N1-methylnicotinamide regulates protein acetylation in hepatocytes, by repressing the ubiquitination and increasing the stability of SIRT1 deacetylase (PubMed:26168293). Can also N-methylate other pyridines structurally related to nicotinamide and play a role in xenobiotic detoxification (By similarity).
  Evidence for the pathway: by similarity
